MNXR193839: reaction in the MetaNetX namespace

Reaction: PMF [side 1] + silicic acid [side 2] = PMF [side 2] + silicic acid [side 1]
Mass and charge balanced. Transport between compartments.
Compounds:
- PMF (MNXM01; mnx:PMF), H, charge 1, SMILES [H+]
- silicic acid (MNXM730057; chebi:26675), H4O4Si, charge 0, SMILES [H]O[Si](O[H])(O[H])O[H]

The same reaction in each source database:
- MetaCyc RXN-22347: H+ [outside] + silicic acid [inside] => H+ [inside] + silicic acid [outside]
